GMP biosynthesis in Clostridium beijerinckii (strain ATCC 51743 / NCIMB 8052) (Clostridium acetobutylicum)

Class: Purine metabolism

Sub-pathway: GMP from XMP (L-Gln route)
Step 1 of 1: GMP synthase [glutamine-hydrolyzing], gene guaA (Cbei_0332), UniProt A6LQ90, EC 6.3.5.2
  XMP + L-glutamine + ATP + H2O = GMP + L-glutamate + AMP + diphosphate + 2 H(+) [RHEA:11680]
  Evidence for the pathway: by sequence model
